Curated chemical-gene interactions, Comparative Toxicogenomics Database (part 5 of 15)
Organism: Homo sapiens

- [[the compound co-treated with isobutyl alcohol] results in increased abundance of [Particulate Matter co-treated with Polycyclic Aromatic Hydrocarbons]] which results in decreased expression of EBP mRNA (PMID 29432896)
- [the compound results in increased abundance of [Particulate Matter co-treated with Polycyclic Aromatic Hydrocarbons]] which results in decreased expression of EBP mRNA (PMID 29432896)
- [[the compound co-treated with Ethanol] results in increased abundance of [Particulate Matter co-treated with Polycyclic Aromatic Hydrocarbons]] which results in increased expression of ECH1 mRNA (PMID 29432896)
- [[the compound co-treated with 1-Butanol] results in increased abundance of [Particulate Matter co-treated with Polycyclic Aromatic Hydrocarbons]] which results in decreased expression of EEF1A1P11 mRNA (PMID 29432896)
- [the compound results in increased abundance of [Particulate Matter co-treated with Polycyclic Aromatic Hydrocarbons]] which results in decreased expression of EEF1A1P11 mRNA (PMID 29432896)
- [the compound results in increased abundance of [Particulate Matter co-treated with Polycyclic Aromatic Hydrocarbons]] which results in decreased expression of EEF1A1P22 mRNA (PMID 29432896)
- [[the compound co-treated with Ethanol] results in increased abundance of [Particulate Matter co-treated with Polycyclic Aromatic Hydrocarbons]] which results in decreased expression of EEF1AKMT3 mRNA (PMID 29432896)
- [[the compound co-treated with isobutyl alcohol] results in increased abundance of [Particulate Matter co-treated with Polycyclic Aromatic Hydrocarbons]] which results in increased expression of EEF1D mRNA (PMID 29432896)
- [[the compound co-treated with 1-Butanol] results in increased abundance of [Particulate Matter co-treated with Polycyclic Aromatic Hydrocarbons]] which results in decreased expression of EFEMP1 mRNA (PMID 29432896)
- [[the compound co-treated with Ethanol] results in increased abundance of [Particulate Matter co-treated with Polycyclic Aromatic Hydrocarbons]] which results in decreased expression of EFEMP1 mRNA (PMID 29432896)
- [the compound results in increased abundance of [Particulate Matter co-treated with Polycyclic Aromatic Hydrocarbons]] which results in decreased expression of EFEMP1 mRNA (PMID 29432896)
- [[the compound co-treated with 1-Butanol] results in increased abundance of [Particulate Matter co-treated with Polycyclic Aromatic Hydrocarbons]] which results in increased expression of EFHD2 mRNA (PMID 29432896)
- [the compound results in increased abundance of [Particulate Matter co-treated with Polycyclic Aromatic Hydrocarbons]] which results in increased expression of EFHD2 mRNA (PMID 29432896)
- [[the compound co-treated with isobutyl alcohol] results in increased abundance of [Particulate Matter co-treated with Polycyclic Aromatic Hydrocarbons]] which results in increased expression of EFNB1 mRNA (PMID 29432896)
- [[the compound co-treated with isobutyl alcohol] results in increased abundance of [Particulate Matter co-treated with Polycyclic Aromatic Hydrocarbons]] which results in decreased expression of EFNB2 mRNA (PMID 29432896)
- [[the compound co-treated with 1-Butanol] results in increased abundance of [Particulate Matter co-treated with Polycyclic Aromatic Hydrocarbons]] which results in increased expression of EGR1 mRNA (PMID 29432896)
- [[the compound co-treated with Ethanol] results in increased abundance of [Particulate Matter co-treated with Polycyclic Aromatic Hydrocarbons]] which results in increased expression of EGR1 mRNA (PMID 29432896)
- [[the compound co-treated with isobutyl alcohol] results in increased abundance of [Particulate Matter co-treated with Polycyclic Aromatic Hydrocarbons]] which results in increased expression of EGR1 mRNA (PMID 29432896)
- [the compound results in increased abundance of [Particulate Matter co-treated with Polycyclic Aromatic Hydrocarbons]] which results in increased expression of EGR1 mRNA (PMID 29432896)
- [the compound results in increased abundance of [Particulate Matter co-treated with Polycyclic Aromatic Hydrocarbons]] which results in increased expression of EHBP1L1 mRNA (PMID 29432896)
- [[the compound co-treated with Ethanol] results in increased abundance of [Particulate Matter co-treated with Polycyclic Aromatic Hydrocarbons]] which results in increased expression of EHD2 mRNA (PMID 29432896)
- [[the compound co-treated with 1-Butanol] results in increased abundance of [Particulate Matter co-treated with Polycyclic Aromatic Hydrocarbons]] which results in increased expression of EIF1 mRNA (PMID 29432896)
- [[the compound co-treated with Ethanol] results in increased abundance of [Particulate Matter co-treated with Polycyclic Aromatic Hydrocarbons]] which results in increased expression of EIF1 mRNA (PMID 29432896)
- [the compound results in increased abundance of [Particulate Matter co-treated with Polycyclic Aromatic Hydrocarbons]] which results in increased expression of EIF1 mRNA (PMID 29432896)
- [[the compound co-treated with Ethanol] results in increased abundance of [Particulate Matter co-treated with Polycyclic Aromatic Hydrocarbons]] which results in decreased expression of EIF2B2 mRNA (PMID 29432896)
- [[the compound co-treated with 1-Butanol] results in increased abundance of [Particulate Matter co-treated with Polycyclic Aromatic Hydrocarbons]] which results in increased expression of EIF3D mRNA (PMID 29432896)
- [[the compound co-treated with 1-Butanol] results in increased abundance of [Particulate Matter co-treated with Polycyclic Aromatic Hydrocarbons]] which results in increased expression of EIF6 mRNA (PMID 29432896)
- [[the compound co-treated with Ethanol] results in increased abundance of [Particulate Matter co-treated with Polycyclic Aromatic Hydrocarbons]] which results in increased expression of EIF6 mRNA (PMID 29432896)
- [[the compound co-treated with Ethanol] results in increased abundance of [Particulate Matter co-treated with Polycyclic Aromatic Hydrocarbons]] which results in increased expression of ELF3 mRNA (PMID 29432896)
- [[the compound co-treated with 1-Butanol] results in increased abundance of [Particulate Matter co-treated with Polycyclic Aromatic Hydrocarbons]] which results in increased expression of ELL2 mRNA (PMID 29432896)
- [[the compound co-treated with 1-Butanol] results in increased abundance of [Particulate Matter co-treated with Polycyclic Aromatic Hydrocarbons]] which results in increased expression of ELMO3 mRNA (PMID 29432896)
- [[the compound co-treated with Ethanol] results in increased abundance of [Particulate Matter co-treated with Polycyclic Aromatic Hydrocarbons]] which results in increased expression of ELMO3 mRNA (PMID 29432896)
- [[the compound co-treated with 1-Butanol] results in increased abundance of [Particulate Matter co-treated with Polycyclic Aromatic Hydrocarbons]] which results in decreased expression of ELOVL6 mRNA (PMID 29432896)
- [[the compound co-treated with Ethanol] results in increased abundance of [Particulate Matter co-treated with Polycyclic Aromatic Hydrocarbons]] which results in decreased expression of ELOVL6 mRNA (PMID 29432896)
- [[the compound co-treated with isobutyl alcohol] results in increased abundance of [Particulate Matter co-treated with Polycyclic Aromatic Hydrocarbons]] which results in decreased expression of ELOVL6 mRNA (PMID 29432896)
- [the compound results in increased abundance of [Particulate Matter co-treated with Polycyclic Aromatic Hydrocarbons]] which results in decreased expression of ELOVL6 mRNA (PMID 29432896)
- [[the compound co-treated with Ethanol] results in increased abundance of [Particulate Matter co-treated with Polycyclic Aromatic Hydrocarbons]] which results in increased expression of ELP6 mRNA (PMID 29432896)
- [[the compound co-treated with isobutyl alcohol] results in increased abundance of [Particulate Matter co-treated with Polycyclic Aromatic Hydrocarbons]] which results in decreased expression of ELP6 mRNA (PMID 29432896)
- [[the compound co-treated with 1-Butanol] results in increased abundance of [Particulate Matter co-treated with Polycyclic Aromatic Hydrocarbons]] which results in increased expression of EPAS1 mRNA (PMID 29432896)
- [[the compound co-treated with Ethanol] results in increased abundance of [Particulate Matter co-treated with Polycyclic Aromatic Hydrocarbons]] which results in increased expression of EPAS1 mRNA (PMID 29432896)
- [the compound results in increased abundance of [Particulate Matter co-treated with Polycyclic Aromatic Hydrocarbons]] which results in increased expression of EPAS1 mRNA (PMID 29432896)
- [[the compound co-treated with 1-Butanol] results in increased abundance of [Particulate Matter co-treated with Polycyclic Aromatic Hydrocarbons]] which results in increased expression of EPB41L4A-AS1 mRNA (PMID 29432896)
- [[the compound co-treated with Ethanol] results in increased abundance of [Particulate Matter co-treated with Polycyclic Aromatic Hydrocarbons]] which results in increased expression of EPB41L4A-AS1 mRNA (PMID 29432896)
- [the compound results in increased abundance of [Particulate Matter co-treated with Polycyclic Aromatic Hydrocarbons]] which results in increased expression of EPB41L4A-AS1 mRNA (PMID 29432896)
- [[the compound co-treated with 1-Butanol] results in increased abundance of [Particulate Matter co-treated with Polycyclic Aromatic Hydrocarbons]] which results in increased expression of EPCAM mRNA (PMID 29432896)
- [the compound results in increased abundance of [Particulate Matter co-treated with Polycyclic Aromatic Hydrocarbons]] which results in increased expression of EPCAM mRNA (PMID 29432896)
- [[the compound co-treated with 1-Butanol] results in increased abundance of [Particulate Matter co-treated with Polycyclic Aromatic Hydrocarbons]] which results in increased expression of EPHA2 mRNA (PMID 29432896)
- [[the compound co-treated with Ethanol] results in increased abundance of [Particulate Matter co-treated with Polycyclic Aromatic Hydrocarbons]] which results in decreased expression of EPM2AIP1 mRNA (PMID 29432896)
- [[the compound co-treated with isobutyl alcohol] results in increased abundance of [Particulate Matter co-treated with Polycyclic Aromatic Hydrocarbons]] which results in increased expression of ERH mRNA (PMID 29432896)
- [[the compound co-treated with Ethanol] results in increased abundance of [Particulate Matter co-treated with Polycyclic Aromatic Hydrocarbons]] which results in decreased expression of ERRFI1 mRNA (PMID 29432896)
- [[the compound co-treated with 1-Butanol] results in increased abundance of [Particulate Matter co-treated with Polycyclic Aromatic Hydrocarbons]] which results in increased expression of ETS1 mRNA (PMID 29432896)
- [[the compound co-treated with Ethanol] results in increased abundance of [Particulate Matter co-treated with Polycyclic Aromatic Hydrocarbons]] which results in increased expression of ETS1 mRNA (PMID 29432896)
- [[the compound co-treated with isobutyl alcohol] results in increased abundance of [Particulate Matter co-treated with Polycyclic Aromatic Hydrocarbons]] which results in decreased expression of EXOC2 mRNA (PMID 29432896)
- [[the compound co-treated with 1-Butanol] results in increased abundance of [Particulate Matter co-treated with Polycyclic Aromatic Hydrocarbons]] which results in increased expression of EXOC3 mRNA (PMID 29432896)
- [[the compound co-treated with Ethanol] results in increased abundance of [Particulate Matter co-treated with Polycyclic Aromatic Hydrocarbons]] which results in increased expression of EXOC3 mRNA (PMID 29432896)
- [the compound results in increased abundance of [Particulate Matter co-treated with Polycyclic Aromatic Hydrocarbons]] which results in increased expression of EXOC3 mRNA (PMID 29432896)
- [[the compound co-treated with isobutyl alcohol] results in increased abundance of [Particulate Matter co-treated with Polycyclic Aromatic Hydrocarbons]] which results in decreased expression of EXOSC2 mRNA (PMID 29432896)
- [[the compound co-treated with 1-Butanol] results in increased abundance of [Particulate Matter co-treated with Polycyclic Aromatic Hydrocarbons]] which results in increased expression of EXOSC5 mRNA (PMID 29432896)
- [[the compound co-treated with 1-Butanol] results in increased abundance of [Particulate Matter co-treated with Polycyclic Aromatic Hydrocarbons]] which results in decreased expression of EXOSC8 mRNA (PMID 29432896)
- [[the compound co-treated with 1-Butanol] results in increased abundance of [Particulate Matter co-treated with Polycyclic Aromatic Hydrocarbons]] which results in increased expression of EXT1 mRNA (PMID 29432896)
- [[the compound co-treated with isobutyl alcohol] results in increased abundance of [Particulate Matter co-treated with Polycyclic Aromatic Hydrocarbons]] which results in decreased expression of EZR mRNA (PMID 29432896)
- [[the compound co-treated with 1-Butanol] results in increased abundance of [Particulate Matter co-treated with Polycyclic Aromatic Hydrocarbons]] which results in increased expression of F2RL1 mRNA (PMID 29432896)
- [[the compound co-treated with Ethanol] results in increased abundance of [Particulate Matter co-treated with Polycyclic Aromatic Hydrocarbons]] which results in increased expression of F2RL1 mRNA (PMID 29432896)
- [[the compound co-treated with isobutyl alcohol] results in increased abundance of [Particulate Matter co-treated with Polycyclic Aromatic Hydrocarbons]] which results in increased expression of F2RL1 mRNA (PMID 29432896)
- [the compound results in increased abundance of [Particulate Matter co-treated with Polycyclic Aromatic Hydrocarbons]] which results in increased expression of F2RL1 mRNA (PMID 29432896)
- [[the compound co-treated with 1-Butanol] results in increased abundance of [Particulate Matter co-treated with Polycyclic Aromatic Hydrocarbons]] which results in increased expression of F3 mRNA (PMID 29432896)
- [[the compound co-treated with Ethanol] results in increased abundance of [Particulate Matter co-treated with Polycyclic Aromatic Hydrocarbons]] which results in increased expression of F3 mRNA (PMID 29432896)
- [[the compound co-treated with isobutyl alcohol] results in increased abundance of [Particulate Matter co-treated with Polycyclic Aromatic Hydrocarbons]] which results in increased expression of F3 mRNA (PMID 29432896)
- [the compound results in increased abundance of [Particulate Matter co-treated with Polycyclic Aromatic Hydrocarbons]] which results in increased expression of F3 mRNA (PMID 29432896)
- [[the compound co-treated with Ethanol] results in increased abundance of [Particulate Matter co-treated with Polycyclic Aromatic Hydrocarbons]] which results in increased expression of FAAP100 mRNA (PMID 29432896)
- [[the compound co-treated with 1-Butanol] results in increased abundance of [Particulate Matter co-treated with Polycyclic Aromatic Hydrocarbons]] which results in increased expression of FAAP20 mRNA (PMID 29432896)
- [[the compound co-treated with Ethanol] results in increased abundance of [Particulate Matter co-treated with Polycyclic Aromatic Hydrocarbons]] which results in increased expression of FAAP20 mRNA (PMID 29432896)
- [the compound results in increased abundance of [Particulate Matter co-treated with Polycyclic Aromatic Hydrocarbons]] which results in decreased expression of FADS2 mRNA (PMID 29432896)
- [[the compound co-treated with 1-Butanol] results in increased abundance of [Particulate Matter co-treated with Polycyclic Aromatic Hydrocarbons]] which results in increased expression of FAM110A mRNA (PMID 29432896)
- [[the compound co-treated with 1-Butanol] results in increased abundance of [Particulate Matter co-treated with Polycyclic Aromatic Hydrocarbons]] which results in decreased expression of FAM111A mRNA (PMID 29432896)
- [[the compound co-treated with Ethanol] results in increased abundance of [Particulate Matter co-treated with Polycyclic Aromatic Hydrocarbons]] which results in decreased expression of FAM111A mRNA (PMID 29432896)
- [[the compound co-treated with 1-Butanol] results in increased abundance of [Particulate Matter co-treated with Polycyclic Aromatic Hydrocarbons]] which results in decreased expression of FAM153B mRNA (PMID 29432896)
- [[the compound co-treated with Ethanol] results in increased abundance of [Particulate Matter co-treated with Polycyclic Aromatic Hydrocarbons]] which results in increased expression of FAM167A mRNA (PMID 29432896)
- [[the compound co-treated with 1-Butanol] results in increased abundance of [Particulate Matter co-treated with Polycyclic Aromatic Hydrocarbons]] which results in increased expression of FAM174A mRNA (PMID 29432896)
- [[the compound co-treated with 1-Butanol] results in increased abundance of [Particulate Matter co-treated with Polycyclic Aromatic Hydrocarbons]] which results in increased expression of FAM20C mRNA (PMID 29432896)
- [[the compound co-treated with isobutyl alcohol] results in increased abundance of [Particulate Matter co-treated with Polycyclic Aromatic Hydrocarbons]] which results in decreased expression of FAM217B mRNA (PMID 29432896)
- [[the compound co-treated with isobutyl alcohol] results in increased abundance of [Particulate Matter co-treated with Polycyclic Aromatic Hydrocarbons]] which results in decreased expression of FAM46B mRNA (PMID 29432896)
- [[the compound co-treated with 1-Butanol] results in increased abundance of [Particulate Matter co-treated with Polycyclic Aromatic Hydrocarbons]] which results in decreased expression of FAM65B mRNA (PMID 29432896)
- [[the compound co-treated with isobutyl alcohol] results in increased abundance of [Particulate Matter co-treated with Polycyclic Aromatic Hydrocarbons]] which results in decreased expression of FAM65B mRNA (PMID 29432896)
- [[the compound co-treated with 1-Butanol] results in increased abundance of [Particulate Matter co-treated with Polycyclic Aromatic Hydrocarbons]] which results in increased expression of FAM83A mRNA (PMID 29432896)
- [the compound results in increased abundance of [Particulate Matter co-treated with Polycyclic Aromatic Hydrocarbons]] which results in increased expression of FAM83A mRNA (PMID 29432896)
- [[the compound co-treated with 1-Butanol] results in increased abundance of [Particulate Matter co-treated with Polycyclic Aromatic Hydrocarbons]] which results in increased expression of FAM83H mRNA (PMID 29432896)
- [the compound results in increased abundance of [Particulate Matter co-treated with Polycyclic Aromatic Hydrocarbons]] which results in increased expression of FAM83H mRNA (PMID 29432896)
- [[the compound co-treated with isobutyl alcohol] results in increased abundance of [Particulate Matter co-treated with Polycyclic Aromatic Hydrocarbons]] which results in increased expression of FAM98A mRNA (PMID 29432896)
- [the compound results in increased abundance of [Particulate Matter co-treated with Polycyclic Aromatic Hydrocarbons]] which results in decreased expression of FANCD2 mRNA (PMID 29432896)
- [[the compound co-treated with isobutyl alcohol] results in increased abundance of [Particulate Matter co-treated with Polycyclic Aromatic Hydrocarbons]] which results in decreased expression of FANCE mRNA (PMID 29432896)
- [[the compound co-treated with isobutyl alcohol] results in increased abundance of [Particulate Matter co-treated with Polycyclic Aromatic Hydrocarbons]] which results in decreased expression of FANCL mRNA (PMID 29432896)
- [the compound results in increased abundance of [Particulate Matter co-treated with Polycyclic Aromatic Hydrocarbons]] which results in decreased expression of FANCL mRNA (PMID 29432896)
- [[the compound co-treated with 1-Butanol] results in increased abundance of [Particulate Matter co-treated with Polycyclic Aromatic Hydrocarbons]] which results in increased expression of FBLN1 mRNA (PMID 29432896)
- [[the compound co-treated with 1-Butanol] results in increased abundance of [Particulate Matter co-treated with Polycyclic Aromatic Hydrocarbons]] which results in increased expression of FBXL5 mRNA (PMID 29432896)
- [[the compound co-treated with Ethanol] results in increased abundance of [Particulate Matter co-treated with Polycyclic Aromatic Hydrocarbons]] which results in increased expression of FBXO2 mRNA (PMID 29432896)
- [[the compound co-treated with isobutyl alcohol] results in increased abundance of [Particulate Matter co-treated with Polycyclic Aromatic Hydrocarbons]] which results in increased expression of FBXO2 mRNA (PMID 29432896)
- [[the compound co-treated with isobutyl alcohol] results in increased abundance of [Particulate Matter co-treated with Polycyclic Aromatic Hydrocarbons]] which results in increased expression of FBXW5 mRNA (PMID 29432896)
- [the compound results in increased abundance of [Particulate Matter co-treated with Polycyclic Aromatic Hydrocarbons]] which results in increased expression of FCAR mRNA (PMID 29432896)
- [[the compound co-treated with 1-Butanol] results in increased abundance of [Particulate Matter co-treated with Polycyclic Aromatic Hydrocarbons]] which results in increased expression of FCMR mRNA (PMID 29432896)
- [[the compound co-treated with 1-Butanol] results in increased abundance of [Particulate Matter co-treated with Polycyclic Aromatic Hydrocarbons]] which results in decreased expression of FDFT1 mRNA (PMID 29432896)
- [[the compound co-treated with Ethanol] results in increased abundance of [Particulate Matter co-treated with Polycyclic Aromatic Hydrocarbons]] which results in decreased expression of FDFT1 mRNA (PMID 29432896)
- [the compound results in increased abundance of [Particulate Matter co-treated with Polycyclic Aromatic Hydrocarbons]] which results in decreased expression of FDFT1 mRNA (PMID 29432896)
- [[the compound co-treated with 1-Butanol] results in increased abundance of [Particulate Matter co-treated with Polycyclic Aromatic Hydrocarbons]] which results in increased expression of FEZ1 mRNA (PMID 29432896)
- [[the compound co-treated with Ethanol] results in increased abundance of [Particulate Matter co-treated with Polycyclic Aromatic Hydrocarbons]] which results in increased expression of FEZ1 mRNA (PMID 29432896)
- [[the compound co-treated with isobutyl alcohol] results in increased abundance of [Particulate Matter co-treated with Polycyclic Aromatic Hydrocarbons]] which results in increased expression of FEZ1 mRNA (PMID 29432896)
- [the compound results in increased abundance of [Particulate Matter co-treated with Polycyclic Aromatic Hydrocarbons]] which results in increased expression of FEZ1 mRNA (PMID 29432896)
- [[the compound co-treated with 1-Butanol] results in increased abundance of [Particulate Matter co-treated with Polycyclic Aromatic Hydrocarbons]] which results in increased expression of FGFR3 mRNA (PMID 29432896)
- [[the compound co-treated with Ethanol] results in increased abundance of [Particulate Matter co-treated with Polycyclic Aromatic Hydrocarbons]] which results in increased expression of FGFR3 mRNA (PMID 29432896)
- [[the compound co-treated with isobutyl alcohol] results in increased abundance of [Particulate Matter co-treated with Polycyclic Aromatic Hydrocarbons]] which results in increased expression of FGFR3 mRNA (PMID 29432896)
- [the compound results in increased abundance of [Particulate Matter co-treated with Polycyclic Aromatic Hydrocarbons]] which results in increased expression of FGFR3 mRNA (PMID 29432896)
- [[the compound co-treated with isobutyl alcohol] results in increased abundance of [Particulate Matter co-treated with Polycyclic Aromatic Hydrocarbons]] which results in increased expression of FGL1 mRNA (PMID 29432896)
- [[the compound co-treated with 1-Butanol] results in increased abundance of [Particulate Matter co-treated with Polycyclic Aromatic Hydrocarbons]] which results in decreased expression of FKBP14 mRNA (PMID 29432896)
- [[the compound co-treated with 1-Butanol] results in increased abundance of [Particulate Matter co-treated with Polycyclic Aromatic Hydrocarbons]] which results in increased expression of FKBP1A mRNA (PMID 29432896)
- [[the compound co-treated with 1-Butanol] results in increased abundance of [Particulate Matter co-treated with Polycyclic Aromatic Hydrocarbons]] which results in decreased expression of FKBP4 mRNA (PMID 29432896)
- [the compound results in increased abundance of [Particulate Matter co-treated with Polycyclic Aromatic Hydrocarbons]] which results in decreased expression of FKBP4 mRNA (PMID 29432896)
- [[the compound co-treated with 1-Butanol] results in increased abundance of [Particulate Matter co-treated with Polycyclic Aromatic Hydrocarbons]] which results in decreased expression of FKBP5 mRNA (PMID 29432896)
- [[the compound co-treated with Ethanol] results in increased abundance of [Particulate Matter co-treated with Polycyclic Aromatic Hydrocarbons]] which results in increased expression of FLNA mRNA (PMID 29432896)
- [the compound results in increased abundance of [Particulate Matter co-treated with Polycyclic Aromatic Hydrocarbons]] which results in decreased expression of FMC1 mRNA (PMID 29432896)
- [[the compound co-treated with isobutyl alcohol] results in increased abundance of [Particulate Matter co-treated with Polycyclic Aromatic Hydrocarbons]] which results in decreased expression of FNBP1 mRNA (PMID 29432896)
- [the compound results in increased abundance of [Particulate Matter co-treated with Polycyclic Aromatic Hydrocarbons]] which results in decreased expression of FNIP1 mRNA (PMID 29432896)
- [[the compound co-treated with 1-Butanol] results in increased abundance of [Particulate Matter co-treated with Polycyclic Aromatic Hydrocarbons]] which results in increased expression of FOS mRNA (PMID 29432896)
- [[the compound co-treated with Ethanol] results in increased abundance of [Particulate Matter co-treated with Polycyclic Aromatic Hydrocarbons]] which results in increased expression of FOS mRNA (PMID 29432896)
- [[the compound co-treated with isobutyl alcohol] results in increased abundance of [Particulate Matter co-treated with Polycyclic Aromatic Hydrocarbons]] which results in increased expression of FOS mRNA (PMID 29432896)
- [the compound results in increased abundance of [Particulate Matter co-treated with Polycyclic Aromatic Hydrocarbons]] which results in increased expression of FOS mRNA (PMID 29432896)
- [[the compound co-treated with 1-Butanol] results in increased abundance of [Particulate Matter co-treated with Polycyclic Aromatic Hydrocarbons]] which results in increased expression of FOSL1 mRNA (PMID 29432896)
- [[the compound co-treated with Ethanol] results in increased abundance of [Particulate Matter co-treated with Polycyclic Aromatic Hydrocarbons]] which results in increased expression of FOSL1 mRNA (PMID 29432896)
- [[the compound co-treated with isobutyl alcohol] results in increased abundance of [Particulate Matter co-treated with Polycyclic Aromatic Hydrocarbons]] which results in increased expression of FOSL1 mRNA (PMID 29432896)
- [the compound results in increased abundance of [Particulate Matter co-treated with Polycyclic Aromatic Hydrocarbons]] which results in increased expression of FOSL1 mRNA (PMID 29432896)
- [[the compound co-treated with 1-Butanol] results in increased abundance of [Particulate Matter co-treated with Polycyclic Aromatic Hydrocarbons]] which results in decreased expression of FOXA1 mRNA (PMID 29432896)
- [the compound results in increased abundance of [Particulate Matter co-treated with Polycyclic Aromatic Hydrocarbons]] which results in decreased expression of FOXA1 mRNA (PMID 29432896)
- [[the compound co-treated with 1-Butanol] results in increased abundance of [Particulate Matter co-treated with Polycyclic Aromatic Hydrocarbons]] which results in increased expression of FOXA2 mRNA (PMID 29432896)
- [the compound results in increased abundance of [Particulate Matter co-treated with Polycyclic Aromatic Hydrocarbons]] which results in increased expression of FOXC2 mRNA (PMID 29432896)
- [[the compound co-treated with isobutyl alcohol] results in increased abundance of [Particulate Matter co-treated with Polycyclic Aromatic Hydrocarbons]] which results in decreased expression of FOXJ2 mRNA (PMID 29432896)
- [[the compound co-treated with isobutyl alcohol] results in increased abundance of [Particulate Matter co-treated with Polycyclic Aromatic Hydrocarbons]] which results in decreased expression of FOXO3 mRNA (PMID 29432896)
- [the compound results in increased abundance of [Particulate Matter co-treated with Polycyclic Aromatic Hydrocarbons]] which results in increased expression of FSCN1 mRNA (PMID 29432896)

Compound: Gasoline (MeSH D005742)
